Metabolic pathway of Gamma-amino butyric acid (GABA) degradation
Succinic Semialdehyde Dehydrogenase Deficiency: In Vitro and In Silico Characterization of a Novel Pathogenic Missense Variant and Analysis of the Mutational Spectrum of ALDH5A1. Heiko Brennenstuhl, et al. Int J Mol Sci. 2020 Nov;21(22):8578. PMC7696157, F1

Metabolic pathway of γ-amino butyric acid (GABA) degradation. Abbreviations: GAD = glutamate decarboxylase, GABAT = GABA transaminase, SSA = succinic semialdehyde, SSADH = succinic semialdehyde dehydrogenase, SSAR = succinic semialdehyde reductase, GHB = γ-hydroxybutyrate, TCA = tricarboxylic acid cycle.
